MNXR177839: cis-methoxy-C59-meroacyl-[acp] synthetase

Reaction: a cis-methoxy-C59-meroacyl-[acp] (MNXM10978) + ATP (MNXM3) = a cis-methoxy-C59-meroacyl-adenylate (MNXM11196) + ADP (MNXM40333) + ACP (MNXM740696) + phosphate (MNXM9)
Not balanced or not checked.
Compounds:
- a cis-methoxy-C59-meroacyl-[acp] (MNXM10978; metacycM:cis-19-CP-37-Mex-38-Me-C59-ACPs), C73H139N3O10PS*2, charge -1, SMILES [*]N[C@@H](COP(=O)([O-])OCC(C)(C)[C@@H](O)C(=O)NCCC(=O)NCCSC(=O)CCCCCCCCCCCCCCCCC[C@@H]1C[C@@H]1CCCCCCCCCCCCCCCCC(OC)C(C)CCCCCCCCCCCCCCCCCC)C([*])=O
- ATP (MNXM3; chebi:30616), C10H12N5O13P3, charge -4, SMILES NC1=NC=NC2=C1N=CN2[C@@H]1O[C@H](COP(=O)([O-])OP(=O)([O-])OP(=O)([O-])[O-])[C@@H](O)[C@H]1O
- a cis-methoxy-C59-meroacyl-adenylate (MNXM11196; metacycM:CPD1G-204), C69H127N5O9P, charge -1, SMILES CCCCCCCCCCCCCCCCCCC(C)C(CCCCCCCCCCCCCCCCC1CC1CCCCCCCCCCCCCCCCCC(=O)OP(=O)([O-])OC[C@H]1O[C@@H](N2C=NC3=C(N)N=CN=C32)[C@H](O)[C@@H]1O)OC
- ADP (MNXM40333; chebi:456216), C10H12N5O10P2, charge -3, SMILES NC1=NC=NC2=C1N=CN2[C@@H]1O[C@H](COP(=O)([O-])OP(=O)([O-])[O-])[C@@H](O)[C@H]1O
- ACP (MNXM740696; seedM:cpd11493)
- phosphate (MNXM9; chebi:43474), HO4P, charge -2, SMILES [H]OP(=O)([O-])[O-]
EC numbers: 2.3.1.86 (fatty-acyl-CoA synthase system)

The same reaction in each source database:
- ModelSEED rxn26649 (cis-methoxy-C59-meroacyl-[acp] synthetase; RXN1G-4140.c): ATP + a cis-methoxy-C59-meroacyl-[acp] = ADP + Phosphate + ACP + CPD1G-204
